Fatty acid synthesis in Pseudomonas aeruginosa PAO1
Subsystem of Published model iMO1056, a genome-scale metabolic model of Pseudomonas aeruginosa PAO1. It holds 1 reaction and 1 gene.
The model file names no subsystems; reactions are grouped by the subsystem or pathway that their identifiers have in BiGG, VMH, KEGG or MetaCyc, so a group may be only a fragment of its pathway.

1. 2-Methylprop-2-enoyl-CoA (2-Methylbut-2-enoyl-CoA)
   trans-2-Methylbut-2-enoyl-CoA + H2O ⇌ (S)-3-Hydroxy-2-methylbutyryl-CoA  (cytosol)
   Genes: PA0744